Ortholog: membrane protein
KEGG ortholog K25089
Symbol: musI

[Functional classification]
- KEGG Orthology (KO) > Brite Hierarchies > Protein families: signaling and cellular processes > Transporters
- Transporters > Other transporters > Others

[Cross-references]
- TC: 9.B.28

[References]
- Henrich A et al. Maltose uptake by the novel ABC transport system MusEFGK2I causes increased expression of ptsG in Corynebacterium glutamicum. J Bacteriol 195:2573-84 (2013) PMID:23543710
